# Tripdiolide
KEGG compound C09202
Also called: Triptodiolide

[Properties]
  Formula: C20H24O7
  Exact mass: 376.1522
  Mol weight: 376.40

[Classification]
  Phytochemical compounds > Terpenoids > Diterpenoids (C20) > Others

[Cross-references]
  CAS: 38647-10-8
  PubChem: 11393
  KNApSAcK: C00003493
  NIKKAJI: J37.202A
